Cytochromes-c3-Reduced (cpd26796) in ModelSEED biochemistry

formula C34H32FeN4O4R2S2, charge -2; SMILES *SC(C)C1=C(C)C2=[N+]3C1=Cc1c(C)c(CCC(=O)[O-])c4[n]1[Fe-2]31[n]3c(c(C)c(C(C)S*)c3=C2)=CC2=[N+]1C(=C4)C(CCC(=O)[O-])=C2C

MetaCyc Cytochromes-c3-Reduced

Formed in:
- 2 H2 + Cytochromes-c3-Oxidized <=> 4 H+ + Cytochromes-c3-Reduced (rxn19361, EC 1.12.2.1)
- Sulfite + H2S + 2 Cytochromes-c3-Oxidized <=> H+ + H2S2O3 + 2 Cytochromes-c3-Reduced (rxn43243, EC 1.8.2.5)
- H2 + 2 Cytochromes-c3-Oxidized <=> 2 H+ + 2 Cytochromes-c3-Reduced (rxn43860, EC 1.12.2.1)